MNXR163574: ent-isokaurene,[reduced NADPH---hemoprotein reductase]:oxygen oxidoreductase

Reaction: ent-2alpha-hydroxyisokaurene + [Reduced NADPH---hemoprotein reductase] + O2 = [Oxidized NADPH---hemoprotein reductase] + ent-2alpha,3alpha-Dihydroxyisokaurene + H2O
Not balanced or not checked.
EC numbers: 1.14.14.76 (ent-isokaurene C2/C3-hydroxylase)

The same reaction in each source database:
- KEGG R11978 (ent-isokaurene,[reduced NADPH---hemoprotein reductase]:oxygen oxidoreductase): ent-2alpha-Hydroxyisokaurene + Oxygen + [Reduced NADPH---hemoprotein reductase] <=> ent-2alpha,3alpha-Dihydroxyisokaurene + H2O + [Oxidized NADPH---hemoprotein reductase]
